Organism: Ruthia magnifica subsp. Calyptogena magnifica

Sub-pathway: pyridoxine 5'-phosphate from D-erythrose 4-phosphate
Step 2 of 5: Erythronate-4-phosphate dehydrogenase, gene pdxB (Rmag_0684), UniProt A1AWW7, EC 1.1.1.290
  4-phospho-D-erythronate + NAD(+) = (R)-3-hydroxy-2-oxo-4-phosphooxybutanoate + NADH + H(+) [RHEA:18829]
  Location: Cytoplasm
  Function: Catalyzes the oxidation of erythronate-4-phosphate to 3-hydroxy-2-oxo-4-phosphonooxybutanoate.
  Evidence for the pathway: by sequence model
Step 3 of 5: Phosphoserine aminotransferase, gene serC (Rmag_0628), UniProt A1AWS0, EC 2.6.1.52
  O-phospho-L-serine + 2-oxoglutarate = 3-phosphooxypyruvate + L-glutamate [RHEA:14329]
  4-(phosphooxy)-L-threonine + 2-oxoglutarate = (R)-3-hydroxy-2-oxo-4-phosphooxybutanoate + L-glutamate [RHEA:16573]
  Cofactors: pyridoxal 5'-phosphate
  Location: Cytoplasm
  Evidence for the pathway: by sequence model

Pathway: pyridoxine 5'-phosphate biosynthesis (cofactor biosynthesis) in Ruthia magnifica subsp. Calyptogena magnifica.
